SIGLEC10 (Homo sapiens): relations recorded in PhosphoSitePlus

SIGLEC10 has its phosphorylation controlled by FYN [PMID 11733002, 12163025, 24927040]; ITK [PMID 11733002, 12163025, 24667141, 24927040]; JAK3 [PMID 11733002, 12163025, 24667141, 24927040]; LCK [PMID 11733002, 12163025, 24667141, 24927040].